A compound

Properties:
* Formula: C24H40O4
* Exact mass: 392.2927
* Mol weight: 392.57

Pathways:
* Secondary bile acid biosynthesis (map00121)

Classification:
* Lipids > ST  Sterol lipids > ST04 Bile acids and derivatives > ST0401 C24 bile acids, alcohols, and derivatives

Name of this compound: 12-Epideoxycholic acid
KEGG compound C17646
Also called: 12-Epideoxycholate

Cross-references:
* PubChem: 96023990
* ChEBI: 81242
* LIPIDMAPS: LMST04010041
* NIKKAJI: J39.832B
